Data on one enzyme class from the literature (BRENDA) (part 6 of 9)
Reaction: (S)-dihydroorotate + a quinone = Orotate + a quinol

IC50 (continued):
- 0.00156 mM for 9-[3-[(propan-2-yl)oxy]phenyl]-3,4-dihydro-2H,6H-pyrimido[1,2-c][1,3]benzothiazin-6-imine (pH 8.0, temperature not specified in the publication); Plasmodium falciparum [Hartuti 2021]
- 0.001635 mM for 1-hydroxy-2-dodecyl-4(1)quinolone (mutant enzyme N302S, at pH 8.0 and 25°C); Toxoplasma gondii [Hegewald 2013]
- 0.0017 mM for 5-methyl-7-(naphthalen-2-yloxy)[1,2,4]triazolo[1,5-a]pyrimidine (pH not specified in the publication, temperature not specified in the publication); Plasmodium falciparum [Phillips 2010]
- 0.0018 mM for 2-[4-(2,3-dichlorophenyl)piperazin-1-yl]-3-hydroxynaphthalene-1,4-dione (pH 8.2, 25°C); Homo sapiens [Calil 2019]
- 0.00181 mM for 4-(3,4-dihydro-2H-pyrimido[1,2-b][1,2]benzothiazol-9-yl)phenol (pH 8.0, temperature not specified in the publication); Plasmodium falciparum [Hartuti 2021]
- 0.00182 mM for 4-(6-imino-3,4-dihydro-2H,6H-pyrimido[1,2-c][1,3]benzothiazin-9-yl)benzamide (pH 8.0, temperature not specified in the publication); Plasmodium falciparum [Hartuti 2021]
- 0.0019 mM for 2-[(3,4-dichlorophenyl)sulfanyl]-5-methyl[1,2,4]triazolo[1,5-a]pyrimidin-7-ol (pH not specified in the publication, temperature not specified in the publication); Plasmodium falciparum [Bedingfield 2012]
- 0.00193 mM for 1-(2-((4-bromo-3-(trifluoromethyl)phenyl)amino)-4-methylthiazol-5-yl)ethanone (at pH 8.0 and 22°C); Homo sapiens [Zhu 2015]
- 0.001987 mM for ethyl 2-((3-fluoro-4-methylphenyl)amino)-4-methylthiazole-5-carboxylate (at pH 8.0 and 22°C); Homo sapiens [Zhu 2015]
- 0.0021 mM for 2-[(2,3-dihydro-1,4-benzodioxin-6-yl)amino]-3-hydroxynaphthalene-1,4-dione (pH 8.2, 25°C); Schistosoma mansoni [Calil 2019]
- 0.0021 mM for 2-anilino-3-hydroxynaphthalene-1,4-dione (pH 8.2, 25°C); Schistosoma mansoni [Calil 2019]
- 0.0021 mM for 5-methyl-N-(naphthalen-2-yl)[1,2,4]triazolo[1,5-a]pyrimidin-7-amine (pH 8.0, 20°C, mutant F188A); Plasmodium falciparum [Deng 2009]
- 0.0021 mM for 5-methyl-N-(naphthalen-2-yl)[1,2,4]triazolo[1,5-a]pyrimidin-7-amine (pH 8.0, 20°C, mutant R265A); Plasmodium falciparum [Deng 2009]
- 0.00211 mM for ethyl 4-amino-2-((3,4-dimethylphenyl)amino)thiazole-5-carboxylate (at pH 8.0 and 22°C); Homo sapiens [Zhu 2015]
- 0.00235 mM for 1-(2-((4-chloro-3-(trifluoromethyl)phenyl)amino)-4-methylthiazol-5-yl)ethanone (at pH 8.0 and 22°C); Homo sapiens [Zhu 2015]
- 0.0024 mM for N-anthracen-2-yl-5-methyl[1,2,4]triazolo[1,5-a]pyrimidin-7-amine (pH 8.0, 20°C, mutant R265A); Plasmodium falciparum [Deng 2009]
- 0.00248 mM for 2-(4-(2-fluoro-6-methylpyridin-3-yl)phenyl)-3-methylquinoline-4-carboxylic acid (pH 8.0, 22°C); Homo sapiens [Madak 2018]
- 0.0025 mM for [[3-(3-methylbut-2-en-1-yl)-1,4-dioxo-1,4-dihydronaphthalen-2-yl]oxy]acetonitrile (pH 8.2, 25°C); Schistosoma mansoni [Calil 2019]
- 0.0026 mM for 2-anilino-3-hydroxynaphthalene-1,4-dione (pH 8.2, 25°C); Homo sapiens [Calil 2019]
- 0.0026 mM for atovaquone (pH 8.2, 25°C); Homo sapiens [Nonato 2019]
- 0.0027 mM for atovaquone (pH 8.2, 25°C); Homo sapiens [Calil 2019]
- 0.00279 mM for 2-([1,1'-biphenyl]-4-yl)-3-methyl-1,6-naphthyridine-4-carboxylic acid (pH 8.0, 22°C); Homo sapiens [Madak 2018]
- 0.003 mM for N-(anthracen-2-yl)-N,5-dimethyl[1,2,4]triazolo[1,5-a]pyrimidin-7-amine (pH not specified in the publication, temperature not specified in the publication); Plasmodium falciparum [Phillips 2010]
- 0.00331 mM for 6-fluoro-2-(4-(2-fluoro-6-methylpyridin-3-yl)phenyl)-3-methylquinoline-4-carboxylic acid (pH 8.0, 22°C); Homo sapiens [Madak 2018]
- 0.00341 mM for 2-(4-isopropylphenyl)quinoline-4-carboxylic acid (pH 8.0, 22°C); Homo sapiens [Madak 2018]
- 0.0036 mM for 2-[(2H-1,3-benzodioxol-5-yl)amino]-3-hydroxynaphthalene-1,4-dione (pH 8.2, 25°C); Homo sapiens [Calil 2019]
- 0.00365 mM for 1-(2-((4-(tert-butyl)phenyl)amino)-4-methylthiazol-5-yl)-ethanone (at pH 8.0 and 22°C); Homo sapiens [Zhu 2015]
- 0.00385 mM for 1-(2-((3,4-dimethylphenyl)amino)-4-methylthiazol-5-yl)-ethanone (at pH 8.0 and 22°C); Homo sapiens [Zhu 2015]
- 0.00394 mM for 1-(2-((3-chloro-4-methylphenyl)amino)-4-methylthiazol-5-yl)ethanone (at pH 8.0 and 22°C); Homo sapiens [Zhu 2015]
- 0.004 mM for (2Z)-2-cyano-N-(2',3-dichlorobiphenyl-4-yl)-3-hydroxybut-2-enamide; Plasmodium falciparum [Davies 2009]
- 0.0044 mM for N-anthracen-2-yl-5-methyl[1,2,4]triazolo[1,5-a]pyrimidin-7-amine (pH 8.0, 20°C, mutant F227A); Plasmodium falciparum [Deng 2009]
- 0.0046 mM for 2-[4-(4-chlorophenyl)piperazin-1-yl]-3-hydroxynaphthalene-1,4-dione (pH 8.2, 25°C); Homo sapiens [Calil 2019]
- 0.0047 mM for 2-hydroxy-3-(4-methoxyanilino)naphthalene-1,4-dione (pH 8.2, 25°C); Schistosoma mansoni [Calil 2019]
- 0.00526 mM for 2-(4-(2-chloro-6-methylpyridin-3-yl)phenyl)-3-methyl-1,7-naphthyridine-4-carboxylic acid (pH 8.0, 22°C); Homo sapiens [Madak 2018]
- 0.0055 mM for 2-[(2H-1,3-benzodioxol-5-yl)amino]-3-hydroxynaphthalene-1,4-dione (pH 8.2, 25°C); Schistosoma mansoni [Calil 2019]
- 0.00604 mM for ethyl 2-((4-chloro-3-(trifluoromethyl)phenyl)amino)-4-(cyclopropanecarboxamido)thiazole-5-carboxylate (at pH 8.0 and 22°C); Homo sapiens [Zhu 2015]
- 0.0062 mM for (2Z)-N-[2'-chloro-3-(trifluoromethyl)biphenyl-4-yl]-2-cyano-3-hydroxybut-2-enamide; Plasmodium falciparum [Davies 2009]
- 0.0063 mM for 5-methyl-N-[4-(trifluoromethyl)phenyl][1,2,4]triazolo[1,5-a]pyrimidin-7-amine (pH 8.0, 20°C, mutant F227A); Plasmodium falciparum [Deng 2009]
- 0.0065 mM for 2-[(3,4-dichlorophenyl)sulfanyl]-5-methyl[1,2,4]triazolo[1,5-a]pyrimidin-7-ol (pH not specified in the publication, temperature not specified in the publication); Homo sapiens [Bedingfield 2012]
- 0.0068 mM for 2-hydroxy-3-(4-phenylpiperazin-1-yl)naphthalene-1,4-dione (pH 8.2, 25°C); Homo sapiens [Calil 2019]
- 0.007 mM for 2-(1,1-difluoroethyl)-5-methyl-N-[4-(pentafluoro-lambda6-sulfanyl)phenyl][1,2,4]triazolo[1,5-a]pyrimidin-7-amine (pH 8.2, 25°C); Homo sapiens [Nonato 2019]
- 0.00755 mM for 2-(4-(pyridin-4-yl)phenyl)quinoline-4-carboxylic acid (pH 8.0, 22°C); Homo sapiens [Madak 2018]
- 0.0079 mM for 3-(3-methylbut-2-en-1-yl)-1,4-dioxo-1,4-dihydronaphthalen-2-yl 4-methylbenzene-1-sulfonate (pH 8.2, 25°C); Homo sapiens [Calil 2019]
- 0.00801 mM for 2-(4-(pyridazin-3-yl)phenyl)quinoline-4-carboxylic acid (pH 8.0, 22°C); Homo sapiens [Madak 2018]
- 0.00807 mM for 2-(4-(piperidin-1-yl)phenyl)quinoline-4-carboxylic acid (pH 8.0, 22°C); Homo sapiens [Madak 2018]
- 0.0084 mM for 2-(4-(1H-imidazol-1-yl)phenyl)quinoline-4-carboxylic acid (pH 8.0, 22°C); Homo sapiens [Madak 2018]
- 0.0086 mM for (2Z)-N-(3-chloro-2'-methoxybiphenyl-4-yl)-2-cyano-3-hydroxybut-2-enamide; Plasmodium falciparum [Davies 2009]
- 0.0088 mM for 1,4-benzoquinone (pH 8.2, 25°C); Schistosoma mansoni [Calil 2019]
- 0.00903 mM for ethyl 4-benzamido-2-((3,4-dimethylphenyl)amino)thiazole-5-carboxylate (at pH 8.0 and 22°C); Homo sapiens [Zhu 2015]
- 0.00907 mM for ethyl 2-((4-bromophenyl)amino)-4-methylthiazole-5-carboxylate (at pH 8.0 and 22°C); Homo sapiens [Zhu 2015]
- 0.0092 mM for N-(3-fluorophenyl)-5-methyl[1,2,4]triazolo[1,5-a]pyrimidin-7-amine (pH not specified in the publication, temperature not specified in the publication); Plasmodium falciparum [Phillips 2010]
- 0.0099 mM for 2-(2,6-dimethylanilino)-3-hydroxynaphthalene-1,4-dione (pH 8.2, 25°C); Schistosoma mansoni [Calil 2019]
- 0.01 mM for 1-(2-((3-fluoro-4-methylphenyl)amino)-4-methylthiazol-5-yl)ethanone (at pH 8.0 and 22°C); Homo sapiens [Zhu 2015]
- 0.01 mM for 1-(2-((4-bromophenyl)amino)-4-methylthiazol-5-yl)-ethanone (at pH 8.0 and 22°C); Homo sapiens [Zhu 2015]
- 0.01 mM for 1-(2-(anthracen-2-ylamino)-4-methylthiazol-5-yl)ethan-1-one (at pH 8.0 and 22°C); Homo sapiens [Zhu 2015]
- 0.01 mM for 1-(4-methyl-2-(phenylamino)thiazol-5-yl)ethanone (at pH 8.0 and 22°C); Homo sapiens [Zhu 2015]
- 0.01 mM for 2-(2,6-dimethylanilino)-3-hydroxynaphthalene-1,4-dione (pH 8.2, 25°C); Homo sapiens [Calil 2019]
- 0.01 mM for 5-(4-methylpiperazin-1-yl)-N-propylthiophene-2-carboxamide (above, pH not specified in the publication, temperature not specified in the publication); Homo sapiens [Phillips 2010]
- 0.01 mM for 5-(piperidin-1-yl)-N-propylthiophene-2-carboxamide (above, pH not specified in the publication, temperature not specified in the publication); Homo sapiens [Phillips 2010]
- 0.01 mM for ethyl 2-((3'-methoxy-[1,1'-biphenyl]-4-yl)amino)-4-phenylthiazole-5-carboxylate (at pH 8.0 and 22°C); Homo sapiens [Zhu 2015]
- 0.01 mM for ethyl 2-((3-chloro-4-((2-chloro-6-fluorobenzyl)oxy)phenyl)-amino)-4-phenylthiazole-5-carboxylate (at pH 8.0 and 22°C); Homo sapiens [Zhu 2015]
- 0.01 mM for ethyl 2-((3-chloro-4-phenoxyphenyl)amino)-4-phenylthiazole-5-carboxylate (at pH 8.0 and 22°C); Homo sapiens [Zhu 2015]
- 0.01 mM for ethyl 2-((3-fluoro-3'-methoxy-[1,1'-biphenyl]-4-yl)amino)-4-phenylthiazole-5-carboxylate (at pH 8.0 and 22°C); Homo sapiens [Zhu 2015]
- 0.01 mM for ethyl 2-((3-fluoro-[1,1'-biphenyl]-4-yl)amino)-4-phenylthiazole-5-carboxylate (at pH 8.0 and 22°C); Homo sapiens [Zhu 2015]
- 0.01 mM for ethyl 2-((4-(benzyloxy)-3-chlorophenyl)amino)-4-phenylthiazole-5-carboxylate (at pH 8.0 and 22°C); Homo sapiens [Zhu 2015]
- 0.01 mM for ethyl 2-((4-bromo-2-methylphenyl)amino)-4-phenylthiazole-5-carboxylate (at pH 8.0 and 22°C); Homo sapiens [Zhu 2015]
- 0.01 mM for ethyl 2-([1,1'-biphenyl]-4-ylamino)-4-phenylthiazole-5-carboxylate (at pH 8.0 and 22°C); Homo sapiens [Zhu 2015]
- 0.01 mM for ethyl 4-(cyclopropanecarboxamido)-2-((3,4-dimethylphenyl)amino)thiazole-5-carboxylate (at pH 8.0 and 22°C); Homo sapiens [Zhu 2015]
- 0.01 mM for ethyl 4-amino-2-((4-chloro-3-(trifluoromethyl)phenyl)-amino)thiazole-5-carboxylate (at pH 8.0 and 22°C); Homo sapiens [Zhu 2015]
- 0.01 mM for ethyl 4-benzamido-2-((4-chloro-3-(trifluoromethyl)phenyl)-amino)thiazole-5-carboxylate (at pH 8.0 and 22°C); Homo sapiens [Zhu 2015]
- 0.01 mM for isolapachol (pH 8.2, 25°C); Homo sapiens [Calil 2019]
- 0.01 mM for N-propyl-5-(1H-pyrazol-1-yl)thiophene-2-carboxamide (above, pH not specified in the publication, temperature not specified in the publication); Homo sapiens [Phillips 2010]
- 0.0101 mM for 2-(4-(pyridin-2-yl)phenyl)quinoline-4-carboxylic acid (pH 8.0, 22°C); Homo sapiens [Madak 2018]
- 0.011 mM for 2-[(2,5-dichlorophenyl)sulfanyl]-5-methyl[1,2,4]triazolo[1,5-a]pyrimidin-7-ol (pH not specified in the publication, temperature not specified in the publication); Plasmodium falciparum [Bedingfield 2012]
- 0.0125 mM for 2-(4-(6-fluoropyridin-3-yl)phenyl)quinoline-4-carboxylic acid (pH 8.0, 22°C); Homo sapiens [Madak 2018]
- 0.019 mM for N-(4-fluorophenyl)-5-methyl[1,2,4]triazolo[1,5-a]pyrimidin-7-amine (pH not specified in the publication, temperature not specified in the publication); Plasmodium falciparum [Phillips 2010]
- 0.02 mM for brequinar (pH 8.2, 25°C); Schistosoma mansoni [Nonato 2019, Calil 2019]
- 0.021 mM for 2-(1,1-difluoroethyl)-5-methyl-N-[4-(pentafluoro-lambda6-sulfanyl)phenyl][1,2,4]triazolo[1,5-a]pyrimidin-7-amine (pH 8.2, 25°C); Schistosoma mansoni [Nonato 2019]
- 0.023 mM for 5-methyl-N-[4-(trifluoromethyl)phenyl][1,2,4]triazolo[1,5-a]pyrimidin-7-amine (pH 8.0, 20°C, mutant R265A); Plasmodium falciparum [Deng 2009]
- 0.025 mM for 5-methyl-N-[4-(trifluoromethyl)phenyl][1,2,4]triazolo[1,5-a]pyrimidin-7-amine (pH 8.0, 20°C, mutant H185A); Plasmodium falciparum [Deng 2009]
- 0.0257 mM for (2Z)-N-(biphenyl-4-yl)-2-cyano-3-hydroxybut-2-enamide; Plasmodium falciparum [Davies 2009]
- 0.029 mM for Lawsone (pH 8.2, 25°C); Schistosoma mansoni [Calil 2019]
- 0.03 mM for 2-[(E)-2-(2-methylphenyl)ethenyl]quinolin-4-ol (pH not specified in the publication, temperature not specified in the publication); Homo sapiens [Phillips 2010]
- 0.03 mM for 4-pentyl-1,3,4,10-tetrahydroacridin-9(2H)-one (pH not specified in the publication, temperature not specified in the publication); Homo sapiens [Phillips 2010]
- 0.03 mM for 5-(2-methyl-1H-indol-1-yl)-N-propylthiophene-2-carboxamide (pH not specified in the publication, temperature not specified in the publication); Homo sapiens [Phillips 2010]
- 0.03 mM for 5-(4-methylpiperazin-1-yl)-N-propylthiophene-2-carboxamide (pH not specified in the publication, temperature not specified in the publication); Plasmodium falciparum [Phillips 2010]
- 0.03 mM for 5-(piperidin-1-yl)-N-propylthiophene-2-carboxamide (pH not specified in the publication, temperature not specified in the publication); Plasmodium falciparum [Phillips 2010]
- 0.03 mM for diethyl [(dibenzo[b,d]thiophen-2-ylamino)methylidene]propanedioate (pH not specified in the publication, temperature not specified in the publication); Homo sapiens [Phillips 2010]
- 0.03 mM for ethyl 4-(4-ethoxybenzyl)-3,5-dimethyl-1H-pyrrole-2-carboxylate (pH not specified in the publication, temperature not specified in the publication); Homo sapiens [Phillips 2010]
- 0.03 mM for N-propyl-5-(1H-pyrazol-1-yl)thiophene-2-carboxamide (pH not specified in the publication, temperature not specified in the publication); Plasmodium falciparum [Phillips 2010]
- 0.0314 mM for 3-(3-methylbut-2-en-1-yl)-1,4-dioxo-1,4-dihydronaphthalen-2-yl 4-methylbenzene-1-sulfonate (pH 8.2, 25°C); Schistosoma mansoni [Calil 2019]
- 0.034 mM for 1,4-benzoquinone (pH 8.2, 25°C); Homo sapiens [Calil 2019]
- 0.039 mM for 2-[(4-chlorophenyl)sulfanyl]-5-methyl[1,2,4]triazolo[1,5-a]pyrimidin-7-ol (pH not specified in the publication, temperature not specified in the publication); Homo sapiens [Bedingfield 2012]
- 0.0474 mM for (2Z)-N-(2'-chlorobiphenyl-4-yl)-2-cyano-3-hydroxybut-2-enamide; Plasmodium falciparum [Davies 2009]
- 0.049 mM for N-(3,5-dichloro-phenyl)-2-methyl-3-nitro-benzamide (wild-type, pH 8.0, 25°C); Plasmodium falciparum [Malmquist 2008]
- 0.05 mM for methyl 2-(4-(4-(trifluoromethyl)pyridin-3-yl)phenyl)quinoline-4-carboxylate (pH 8.0, 22°C); Homo sapiens [Madak 2018]
- 0.05 mM for N-(2,4-dichlorophenyl)naphthalene-2-carboxamide (pH not specified in the publication, temperature not specified in the publication); Homo sapiens [Phillips 2010]
- 0.05 mM for teriflunomide (pH 8.2, 25°C); Schistosoma mansoni [Nonato 2019, Calil 2019]
- 0.057 mM for 2-methylcyclohexa-2,5-diene-1,4-dione (pH 8.2, 25°C); Schistosoma mansoni [Calil 2019]
- 0.06 mM for N-(3-chloro-2'-methoxybiphenyl-4-yl)-2-cyano-3-hydroxybut-2-enamide (pH 8.0, 30°C); Toxoplasma gondii [Hortua Triana 2012]
- 0.079 mM for 2-chloro-3-(methylamino)naphthalene-1,4-dione (pH 8.2, 25°C); Schistosoma mansoni [Calil 2019]
- 0.087 mM for N-(3,5-dichloro-phenyl)-2-methyl-3-nitro-benzamide (mutant L531A, pH 8.0, 25°C); Plasmodium falciparum [Malmquist 2008]
- 0.091 mM for 2-hydroxyethylidene-cyano acetic acid 4-trifluoromethyl anilide (pH 8.0, 30°C); Toxoplasma gondii [Hortua Triana 2012]
- 0.0925 mM for (2Z)-2-cyano-3-cyclopropyl-3-hydroxy-N-[4-(trifluoromethyl)phenyl]prop-2-enamide; Plasmodium falciparum [Davies 2009]
- 0.096 mM for 2-cyano-3-hydroxy-N-(2',3,3'-trichlorobiphenyl-4-yl)but-2-enamide (pH 8.0, 30°C); Toxoplasma gondii [Hortua Triana 2012]
- 0.1 mM for 2-[(2,5-dichlorophenyl)sulfanyl]-5-ethyl[1,2,4]triazolo[1,5-a]pyrimidin-7-ol (or above, pH not specified in the publication, temperature not specified in the publication); Plasmodium falciparum [Bedingfield 2012]
- 0.1 mM for 5-methyl-7-(naphthalen-2-ylsulfanyl)[1,2,4]triazolo[1,5-a]pyrimidine (above, pH not specified in the publication, temperature not specified in the publication); Plasmodium falciparum [Phillips 2010]
- 0.1 mM for 6-methyl-N-phenyl-3aH-inden-4-amine (above, pH not specified in the publication, temperature not specified in the publication); Plasmodium falciparum [Phillips 2010]
- 0.1 mM for N-(2-chlorophenyl)-5-methyl[1,2,4]triazolo[1,5-a]pyrimidin-7-amine (above, pH not specified in the publication, temperature not specified in the publication); Plasmodium falciparum [Phillips 2010]
- 0.1 mM for N-(2-fluorophenyl)-5-methyl[1,2,4]triazolo[1,5-a]pyrimidin-7-amine (above, pH not specified in the publication, temperature not specified in the publication); Plasmodium falciparum [Phillips 2010]
- 0.1 mM for N-(3,5-dichloro-phenyl)-2-methyl-3-nitro-benzamide (mutant R265A, pH 8.0, 25°C); Plasmodium falciparum [Malmquist 2008]
- 0.11 mM for 1-(2-methoxyphenyl)-3-naphthalen-1-ylurea (pH not specified in the publication, temperature not specified in the publication); Homo sapiens [Phillips 2010]
- 0.144 mM for 2-(4-methylphenyl)quinoline-4-carboxylic acid (pH 8.0, 22°C); Homo sapiens [Madak 2018]
- 0.148 mM for 2-(3,4-diisobutoxyphenyl)quinoline-4-carboxylic acid (pH 8.0, 22°C); Homo sapiens [Petrovic 2020]
- 0.153 mM for 2-(3,4-dibutoxyphenyl)quinoline-4-carboxylic acid (pH 8.0, 22°C); Homo sapiens [Petrovic 2020]
- 0.165 mM for (2Z)-2-cyano-N-(2,2'-dichlorobiphenyl-4-yl)-3-hydroxybut-2-enamide; Plasmodium falciparum [Davies 2009]
- 0.182 mM for (2Z)-2-cyano-N-(3'-ethoxybiphenyl-4-yl)-3-hydroxybut-2-enamide; Plasmodium falciparum [Davies 2009]
- 0.2 mM for 2-(4-(pyridazin-3-yl)phenyl)quinoline-4-carboxylic acid (pH 8.0, 22°C); Homo sapiens [Madak 2018]
- 0.2 mM for 2-(4-(pyrimidin-2-yl)phenyl)quinoline-4-carboxylic acid (pH 8.0, 22°C); Homo sapiens [Madak 2018]
- 0.2 mM for 2-(4-morpholinophenyl)quinoline-4-carboxylic acid (pH 8.0, 22°C); Homo sapiens [Madak 2018]
- 0.2 mM for 5-methyl-N-(naphthalen-2-yl)[1,2,4]triazolo[1,5-a]pyrimidin-7-amine (pH not specified in the publication, temperature not specified in the publication); Homo sapiens [Phillips 2010]
- 0.2 mM for methyl 2-(4-(piperidin-1-yl)phenyl)quinoline-4-carboxylate (pH 8.0, 22°C); Homo sapiens [Madak 2018]
- 0.2 mM for methyl 2-(4-(pyridin-3-yl)phenyl)quinoline-4-carboxylate (pH 8.0, 22°C); Homo sapiens [Madak 2018]
- 0.2 mM for methyl 2-(4-cyclohexylphenyl)quinoline-4-carboxylate (pH 8.0, 22°C); Homo sapiens [Madak 2018]
- 0.2 mM for methyl 2-([1,1'-biphenyl]-4-yl)quinoline-4-carboxylate (pH 8.0, 22°C); Homo sapiens [Madak 2018]
- 0.2 mM for N-(3,5-dichlorophenyl)-2-methyl-3-nitrobenzamide (pH not specified in the publication, temperature not specified in the publication); Homo sapiens [Phillips 2010]
- 0.2366 mM for (2Z)-2-cyano-N-(2,3'-dichlorobiphenyl-4-yl)-3-hydroxybut-2-enamide; Plasmodium falciparum [Davies 2009]
- 0.268 mM for 2-(2,3-bis(benzyloxy)phenyl)quinoline-4-carboxylic acid (pH 8.0, 22°C); Homo sapiens [Petrovic 2020]
- 0.27 mM for 2-(3,4-bis(benzyloxy)phenyl)quinoline-4-carboxylic acid (pH 8.0, 22°C); Homo sapiens [Petrovic 2020]
- 0.34 mM for 2-(2,4-bis(benzyloxy)phenyl)quinoline-4-carboxylic acid (pH 8.0, 22°C); Homo sapiens [Petrovic 2020]
- 0.34 mM for 2-(4-butoxy-3-methoxyphenyl)quinoline-4-carboxylic acid (pH 8.0, 22°C); Homo sapiens [Petrovic 2020]
- 0.384 mM for 2-(3,4-dipropoxyphenyl)quinoline-4-carboxylic acid (pH 8.0, 22°C); Homo sapiens [Petrovic 2020]
- 0.438 mM for 2-(4-isobutoxy-3-methoxyphenyl)quinoline-4-carboxylic acid (pH 8.0, 22°C); Homo sapiens [Petrovic 2020]
- 0.449 mM for 2-(3-methoxy-4-propoxyphenyl)quinoline-4-carboxylic acid (pH 8.0, 22°C); Homo sapiens [Petrovic 2020]
- 0.467 mM for 2-(4-(benzyloxy)-3-methoxyphenyl)quinoline-4-carboxylic acid (pH 8.0, 22°C); Homo sapiens [Petrovic 2020]
- 0.491 mM for 2-cyano-3-(9-ethyl-9H-carbazol-3-ylamino)acrylic acid ethyl ester (IC50: 0.491 mM); Homo sapiens [Heikkilä 2007]
- 0.554 mM for 1-hydroxy-2-dodecyl-4(1)quinolone (wild-type, pH 8.0, 22°C); Toxoplasma gondii [Hegewald 2013]
- 0.768 mM for 2-tert-butylcyclohexa-2,5-diene-1,4-dione (pH 8.2, 25°C); Schistosoma mansoni [Calil 2019]
- 0.944 mM for 2-(4-hydroxy-3-methoxyphenyl)quinoline-4-carboxylic acid (pH 8.0, 22°C); Homo sapiens [Petrovic 2020]
- 1.073 mM for 2-(3,4-dihydroxyphenyl)quinoline-4-carboxylic acid (pH 8.0, 22°C); Homo sapiens [Petrovic 2020]
- 1.387 mM for 2-(3,4-dimethoxyphenyl)quinoline-4-carboxylic acid (pH 8.0, 22°C); Homo sapiens [Petrovic 2020]
- 1.635 mM for 1-hydroxy-2-dodecyl-4(1)quinolone (mutant N302S, pH 8.0, 22°C); Toxoplasma gondii [Hegewald 2013]
- 1.9 mM for N-(3,5-dichloro-phenyl)-2-methyl-3-nitro-benzamide (mutant F188A, pH 8.0, 25°C); Plasmodium falciparum [Malmquist 2008]
- 12 mM for N-(3,5-dichloro-phenyl)-2-methyl-3-nitro-benzamide (mutant F227A, pH 8.0, 25°C); Plasmodium falciparum [Malmquist 2008]
- 2.549 mM for 2-(2,4-dimethoxyphenyl)quinoline-4-carboxylic acid (pH 8.0, 22°C); Homo sapiens [Petrovic 2020]
- 2.9 mM for N-(3,5-dichloro-phenyl)-2-methyl-3-nitro-benzamide (mutant H185A, pH 8.0, 25°C); Plasmodium falciparum [Malmquist 2008]
- for [2-fluoro-2',5'-dimethyl-4'-[6-(3-methyl-2-butenyloxy)pyridin-3-yl]biphenyl-4-yl]-(3-methyl-2-butenyl)amine (IC50 value 23 ng per ml); Homo sapiens [Deguchi 2008]
- for [2-fluoro-2',5'-dimethyl-4'-[6-(3-methyl-2-butenyloxy)pyridin-3-yl]biphenyl-4-yl]-(3-methyl-2-butenyl)amine (IC50 value 32 ng per ml); Mus musculus [Deguchi 2008]
- for A77 1726 (IC50 value 150 ng per ml); Mus musculus [Deguchi 2008]
- for A77 1726 (IC50 value 440 ng per ml); Homo sapiens [Deguchi 2008]

KM:
- relative Km-values for wild-type and mutants listed for (S)-dihydroorotate and ubiquinone-6; Homo sapiens [Davis 1997]
- 0.0011 mM for coenzyme Q6; Bos taurus [Hines 1986]
- 0.0013 mM for coenzyme Q7 (cosubstrate benzyl-S-dihydroorotate); Bos taurus [Hines 1986]
- 0.0019 mM for methyl-S-dihydroorotate; Bos taurus [Hines 1986]
- 0.004 mM for dihydroorotate (cosubstrate ubiquinone-50); Homo sapiens [Knecht 1996]
- 0.005 mM for dihydroorotate; Rattus norvegicus [Knecht 1997]
- 0.0058 mM for 2,6-dihydrophenolindophenol; Rattus norvegicus [Forman 1978]
- 0.0062 mM for S-dihydroorotate (expressed in Escherichia coli); Homo sapiens [Bader 1998]
- 0.0065 mM for decylubiquinone (expressed in SF21 insect cells); Rattus norvegicus [Bader 1998]
- 0.007 mM for ubiquinone; Rattus norvegicus [Ullrich 2001]
- 0.009 mM for dihydroorotate; Bos taurus [Hines 1989]
- 0.009 mM for dihydroorotate (cosubstrate decylubiquinone); Homo sapiens [Knecht 1996]
- 0.0092 mM for S-dihydroorotate; Bos taurus [Hines 1986, Hines 1989]
- 0.0095 mM for decyclubiquinone (recombinant enzyme); Rattus norvegicus [Bader 1998]
- 0.0095 mM for decylubiquinone (expressed in Escherichia coli); Rattus norvegicus [Bader 1998]
- 0.01 mM for dihydroorotate; Escherichia coli [Karibian 1978]
- 0.01 mM for S-dihydroorotate; Homo sapiens [Ullrich 2001]
- 0.01 mM for ubiquinone-50 (cosubstrate dihydroorotate); Homo sapiens [Knecht 1996]
- 0.011 mM for decylubiquinone (wild-type recombinant enzyme); Drosophila melanogaster [Loffler 2002]
- 0.011 mM for S-dihydroorotate; Rattus norvegicus [Ullrich 2001]
- 0.0113 mM for decylubiquinone (DELTA22-37 mutant enzyme); Drosophila melanogaster [Loffler 2002]
- 0.0115 mM for decylubiquinone (DELTA2-21 mutant enzyme); Drosophila melanogaster [Loffler 2002]
- 0.0118 mM for decylubiquinone (DELTA2-37 mutant enzyme); Drosophila melanogaster [Loffler 2002]
- 0.013 mM for decylubiquinone (mutant enzyme R265A); Plasmodium falciparum [Heikkilä 2007]
- 0.013 mM for decylubiquinone (wild-type enzyme); Plasmodium falciparum [Heikkilä 2007]
- 0.013 mM for dihydroorotate (mutant R265K); Plasmodium falciparum [Heikkilä 2007]
- 0.013 mM for dihydroorotate (wild-type); Plasmodium falciparum [Heikkilä 2007]
- 0.0135 mM for S-dihydroorotate (expressed in SF21 insect cells); Rattus norvegicus [Bader 1998]
- 0.0137 mM for decylubiquinone (expressed in Escherichia coli); Homo sapiens [Bader 1998]
- 0.014 mM for coenzyme Q6; Bos taurus [Hines 1989]
- 0.014 mM for decylubiquinone (cosubstrate dihydroorotate); Homo sapiens [Knecht 1996]
- 0.014 mM for dihydroorotate; Plasmodium falciparum [Krungkrai 1995]
- 0.014 mM for ubiquinone; Homo sapiens [Ullrich 2001]
- 0.0142 mM for coenzyme Q6; Bos taurus [Hines 1989]
- 0.0144 mM for S-dihydroorotate; Plasmodium falciparum [Krungkrai 1995]
- 0.0146 mM for 2,6-dichlorophenolindophenol (S175C mutant); Escherichia coli [Bjoernberg 1999]
- 0.0146 mM for S-dihydroorotate (expressed in Escherichia coli); Rattus norvegicus [Bader 1998]
- 0.015 mM for coenzyme QD (pH 8, 30°C); Phytophthora infestans [Garavito 2019]
- 0.015 mM for decylubiquinone (mutant N302S, pH 8.0, 22°C); Toxoplasma gondii [Hegewald 2013]
- 0.015 mM for decylubiquinone (mutant enzyme N302S, at pH 8.0 and 25°C); Toxoplasma gondii [Hegewald 2013]
- 0.015 mM for dihydroorotate (recombinant enzyme); Rattus norvegicus [Bader 1998]
- 0.015 mM for L-dihydroorotate (pH 8.0, 25°C, cosubstrate Q6, N-terminally truncated protein); Plasmodium falciparum [Baldwin 2002]
- 0.0154 mM for methyl dihydroorotate; Bos taurus [Hines 1989]
- 0.0155 mM for S-dihydroorotate; Homo sapiens [Davis 1997, Copeland 1995]
- 0.016 mM for decylubiquinone (pH 8.0, 22°C, wild-type); Plasmodium falciparum [Baldwin 2005]
- 0.016 mM for L-dihydroorotate (pH 8.0, 25°C, cosubstrate QD, N-terminally truncated protein); Plasmodium falciparum [Baldwin 2002]
- 0.0164 mM for dihydroorotate (DELTA2-21 mutant enzyme); Drosophila melanogaster [Loffler 2002]
- 0.0166 mM for dihydroorotate (DELTA22-37 mutant enzyme); Drosophila melanogaster [Loffler 2002]
- 0.0167 mM for dihydroorotate (DELTA2-37 mutant enzyme); Drosophila melanogaster [Loffler 2002]
- 0.017 mM for decylubiquinone (mutant enzyme F188A); Plasmodium falciparum [Heikkilä 2007]
- 0.017 mM for dihydroorotate (mutant F188A); Plasmodium falciparum [Heikkilä 2007]
- 0.017 mM for dihydroorotate (wild-type recombinant enzyme); Drosophila melanogaster [Loffler 2002]
- 0.019 mM for decylubiquinone (mutant enzyme H185A); Plasmodium falciparum [Heikkilä 2007]
- 0.019 mM for dihydroorotate (mutant H185A); Plasmodium falciparum [Heikkilä 2007]
- 0.019 mM for ubiquinone; Rattus norvegicus [Knecht 1997]
- 0.02 mM for (S)-dihydroorotate (pH 8, 30°C); Solanum tuberosum [Garavito 2019]
- 0.021 mM for L-dihydroorotate (pH 8.0, 25°C, cosubstrate Q4, N-terminally truncated protein); Plasmodium falciparum [Baldwin 2002]
- 0.022 mM for coenzyme Q6; Plasmodium falciparum [Krungkrai 1995]
- 0.0225 mM for ubiquinone-6; Plasmodium falciparum [Krungkrai 1995]
- 0.026 mM for S-dihydroorotate; Mus musculus [Ullrich 2001]
- 0.027 mM for ubiquinone-50 (pH 8.0, 30°C); Toxoplasma gondii [Hortua Triana 2012]
- 0.028 mM for 1,4-Naphthoquinone (pH 8.0, 30°C); Toxoplasma gondii [Hortua Triana 2012]
- 0.028 mM for ubiquinone-6; Homo sapiens [Davis 1997]
- 0.0288 mM for S-dihydroorotate (ubiquinone0 and 2,6-dichlorophenolindophenol mix); Escherichia coli [Bjoernberg 1999]
- 0.029 mM for decylubiquinone (pH 8.0, 30°C); Toxoplasma gondii [Hortua Triana 2012]
- 0.03 mM for coenzyme QD (pH 8, 30°C); Solanum tuberosum [Garavito 2019]
- 0.03 mM for S-dihydroorotate (2,6-dichlorophenolindophenol sole electron acceptor); Escherichia coli [Bjoernberg 1999]
- 0.031 mM for L-dihydroorotate (wild-type enzyme); Plasmodium falciparum [Heikkilä 2007]
- 0.032 mM for decylubiquinone (pH 8.0, 22°C, mutant R265A); Plasmodium falciparum [Baldwin 2005]
- 0.032 mM for decylubiquinone (pH 8.0, 25°C, cosubstrate L-dihydroorotate, N-terminally truncated protein); Plasmodium falciparum [Baldwin 2002]
- 0.033 mM for L-dihydroorotate (mutant enzyme H185A); Plasmodium falciparum [Heikkilä 2007]
- 0.033 mM for L-dihydroorotate (mutant enzyme R265K); Plasmodium falciparum [Heikkilä 2007]
- 0.035 mM for L-dihydroorotate (mutant enzyme F188A); Plasmodium falciparum [Heikkilä 2007]
- 0.035 mM for ubiquinone-4 (pH 8.0, 25°C, cosubstrate L-dihydroorotate, N-terminally truncated protein); Plasmodium falciparum [Baldwin 2002]
- 0.037 mM for decylubiquinone (wild type enzyme, at pH 8.0 and 25°C); Toxoplasma gondii [Hegewald 2013]
- 0.037 mM for decylubiquinone (wild-type, pH 8.0, 22°C); Toxoplasma gondii [Hegewald 2013]
- 0.04 mM for dihydroorotate (N-terminally truncated DHODH, fixed concentration of dihydroorotate and varied concentrations of 2,6-dichloroindophenol from 0-0.2 mM); Candida albicans [Zameitat 2006]
- 0.04 mM for dihydroorotate (pH 8.0, 30°C, wild-type); Arabidopsis thaliana [Ullrich 2002]
- 0.04 mM for ubiquinone-0; Escherichia coli [Bjoernberg 1999]
- 0.042 mM for dihydroorotate (full-length DHODH, fixed concentration of dihydroorotate of 1.0 mM and varied concentrations of decylubiquinone from 0-0.2 mM); Candida albicans [Zameitat 2006]
- 0.051 mM for ubiquinone-30 (pH 8.0, 30°C); Toxoplasma gondii [Hortua Triana 2012]
- 0.056 mM for L-dihydroorotate (pH 8.0, 25°C, cosubstrate vitamin K3, N-terminally truncated protein); Plasmodium falciparum [Baldwin 2002]
- 0.057 mM for (S)-dihydroorotate (pH 8, 30°C); Phytophthora infestans [Garavito 2019]
- 0.06 mM for (S)-dihydroorotate (pH 8.0, 30°C); Toxoplasma gondii [Hortua Triana 2012]
- 0.062 mM for ubiquinone; Mus musculus [Ullrich 2001]
- 0.062 mM for ubiquinone-6 (pH 8.0, 25°C, cosubstrate L-dihydroorotate, N-terminally truncated protein); Plasmodium falciparum [Baldwin 2002]
- 0.065 mM for dihydroorotate (N-terminally truncated DHODH, fixed concentration of dihydroorotate of 1.0 mM and varied concentrations of decylubiquinone from 0-0.2 mM); Candida albicans [Zameitat 2006]
- 0.066 mM for decylubiquinone (pH 8.0, 22°C, mutant H185A); Plasmodium falciparum [Baldwin 2005]
- 0.075 mM for ubiquinone-0; Lactococcus lactis [Bjoernberg 1999]
- 0.076 mM for (S)-dihydroorotate (wild type enzyme, at pH 8.0 and 25°C); Toxoplasma gondii [Hegewald 2013]
- 0.076 mM for (S)-dihydroorotate (wild-type, pH 8.0, 22°C); Toxoplasma gondii [Hegewald 2013]
- 0.091 mM for L-dihydroorotate (pH 8.0, 22°C, wild-type); Plasmodium falciparum [Baldwin 2005]
- 0.0929 mM for S-dihydroorotate (S175C mutant); Escherichia coli [Bjoernberg 1999]

Enzyme: EC 1.3.5.2: dihydroorotate dehydrogenase (quinone).

References:
[Bjoernberg 1999] Bjoernberg, O.; Gruener, A.C.; Roepstorff, P.; Jensen, K.F. The activity of Escherichia coli dihydroorotate dehydrogenase is dependent on a conserved loop identified by sequence homology, mutagenesis, and limited proteolysis (1999), Biochemistry, 38, 2899-2908.
[Davis 1997] Davis, J.P.; Copeland, R.A. Histidine to alanine mutants of human dihydroorotate dehydrogenase. Identification of a brequinar-resistant mutant enzyme (1997), Biochem. Pharmacol., 54, 459-465.
[Copeland 1995] Copeland, R.A.; Davis, J.P.; Dowling, R.L.; Lombardo, D.; Murphy, K.B.; Patterson, T.A. Recombinant human dihydroorotate dehydrogenase: expression, purification, and characterization of a catalytically functional truncated enzyme (1995), Arch. Biochem. Biophys., 323, 79-86.
[Ullrich 2001] Ullrich, A.; Knecht, W.; Fries, M.; Loffler, M. Recombinant expression of N-terminal truncated mutants of the membrane bound mouse, rat and human flavoenzyme dihydroorotate dehydrogenase. A versatile tool to rate inhibitor effects? (2001), Eur. J. Biochem., 268, 1861-1868.
[Bader 1998] Bader, B.; Knecht, W.; Fries, M.; Loffler, M. Expression, purification, and characterization of histidine-tagged rat and human flavoenzyme dihydroorotate dehydrogenase (1998), Protein Expr. Purif., 13, 414-422.
[Krungkrai 1995] Krungkrai, J. Purification, characterization and localization of mitochondrial dihydroorotate dehydrogenase in Plasmodium falciparum, human malaria parasite (1995), Biochim. Biophys. Acta, 1243, 351-360.
[Forman 1978] Forman, H.J.; Kennedy, J. Mammalian dihydroorotate dehydrogenase: physical and catalytic properties of the primary enzyme (1978), Arch. Biochem. Biophys., 191, 23-31.
[Hines 1986] Hines, V.; Keys, L.D.; Johnston, M. Purification and properties of the bovine liver mitochondrial dihydroorotate dehydrogenase [published erratum appears in J Biol Chem 1987 Nov 5;262(31):15322] (1986), J. Biol. Chem., 261, 11386-11392.
[Hines 1989] Hines, V.; Johnston, M. Analysis of the kinetic mechanism of the bovine liver mitochondrial dihydroorotate dehydrogenase (1989), Biochemistry, 28, 1222-1226.
[Karibian 1978] Karibian, D. Dihydroorotate dehydrogenase (Escherichia coli) (1978), Methods Enzymol., 51, 58-63.
[Knecht 1996] Knecht, W.; Bergjohann, U.; Gonski, S.; Kirschbaum, B.; Loffler, M. Functional expression of a fragment of human dihydroorotate dehydrogenase by means of the baculovirus expression vector system, and kinetic investigation of the purified recombinant enzyme (1996), Eur. J. Biochem., 240, 292-301.
[Knecht 1997] Knecht, w.; Altekruse, D.; Rotgeri, A.; Gonski, S.; Loffler, M. Rat dihydroorotate dehydrogenase: isolation of the recombinant enzyme from mitochondria of insect cells (1997), Protein Expr. Purif., 10, 89-99.
[Ullrich 2002] Ullrich, A.; Knecht, W.; Piskur, J.; Loffler, M. Plant dihydroorotate dehydrogenase differs significantly in substrate specificity and inhibition from the animal enzymes (2002), FEBS Lett., 529, 346-350.
[Loffler 2002] Loffler, M.; Knecht, W.; Rawls, J.; Ullrich, A.; Dietz, C. Drosophila melanogaster dihydroorotate dehydrogenase: the N-terminus is important for biological function in vivo but not for catalytic properties in vitro (2002), Insect Biochem. Mol. Biol., 32, 1159-1169.
[Baldwin 2002] Baldwin, J.; Farajallah, A.M.; Malmquist, N.A.; Rathod, P.K.; Phillips, M.A. Malarial dihydroorotate dehydrogenase. Substrate and inhibitor specificity (2002), J. Biol. Chem., 277, 41827-41834.
[Baldwin 2005] Baldwin, J.; Michnoff, C.H.; Malmquist, N.A.; White, J.; Roth, M.G.; Rathod, P.K.; Phillips, M.A. High-throughput screening for potent and selective inhibitors of Plasmodium falciparum dihydroorotate dehydrogenase (2005), J. Biol. Chem., 280, 21847-21853.
[Zameitat 2006] Zameitat, E.; Gojkovic, Z.; Knecht, W.; Piskur, J.; Loeffler, M. Biochemical characterization of recombinant dihydroorotate dehydrogenase from the opportunistic pathogenic yeast Candida albicans (2006), FEBS J., 273, 3183-3191.
[Heikkilä 2007] Heikkilä, T.; Ramsey, C.; Davies, M.; Galtier, C.; Stead, A.M.W.; Johnson, A.P.; Fishwick, C.W.G.; Boa, A.N.; McConkey, G.A. Design and synthesis of potent inhibitors of the malaria parasite dihydroorotate dehydrogenase (2007), J. Med. Chem., 50, 186-191.
[Malmquist 2008] Malmquist, N.A.; Gujjar, R.; Rathod, P.K.; Phillips, M.A. Analysis of flavin oxidation and electron-transfer inhibition in Plasmodium falciparum dihydroorotate dehydrogenase (2008), Biochemistry, 47, 2466-2475.
[Deguchi 2008] Deguchi, M.; Kishino, J.; Hattori, M.; Furue, Y.; Yamamoto, M.; Mochizuki, I.; Iguchi, M.; Hirano, Y.; Hojou, K.; Nagira, M.; Nishitani, Y.; Okazaki, K.; Yasui, K.; Arimura, A. Suppression of immunoglobulin production by a novel dihydroorotate dehydrogenase inhibitor, S-2678 (2008), Eur. J. Pharmacol., 601, 163-170.
[Deng 2009] Deng, X.; Gujjar, R.; El Mazouni, F.; Kaminsky, W.; Malmquist, N.A.; Goldsmith, E.J.; Rathod, P.K.; Phillips, M.A. Structural plasticity of malaria dihydroorotate dehydrogenase allows selective binding of diverse chemical scaffolds (2009), J. Biol. Chem., 284, 26999-27009.
[Davies 2009] Davies, M.; Heikkila, T.; McConkey, G.; Fishwick, C.; Parsons, M.; Johnson, A. Structure-based design, synthesis, and characterization of inhibitors of human and Plasmodium falciparum dihydroorotate dehydrogenases (2009), J. Med. Chem., 52, 2683-2693.
[Phillips 2010] Phillips, M.A.; Rathod, P.K. Plasmodium dihydroorotate dehydrogenase: a promising target for novel anti-malarial chemotherapy (2010), Infect. Disord. Drug Targets, 10, 226-239.
[Bedingfield 2012] Bedingfield, P.T.; Cowen, D.; Acklam, P.; Cunningham, F.; Parsons, M.R.; McConkey, G.A.; Fishwick, C.W.; Johnson, A.P. Factors influencing the specificity of inhibitor binding to the human and malaria parasite dihydroorotate dehydrogenases (2012), J. Med. Chem., 55, 5841-5850.
[Hortua Triana 2012] Hortua Triana, M.A.; Huynh, M.H.; Garavito, M.F.; Fox, B.A.; Bzik, D.J.; Carruthers, V.B.; Loeffler, M.; Zimmermann, B.H. Biochemical and molecular characterization of the pyrimidine biosynthetic enzyme dihydroorotate dehydrogenase from Toxoplasma gondii (2012), Mol. Biochem. Parasitol., 184, 71-81.
[Hegewald 2013] Hegewald, J.; Gross, U.; Bohne, W. Identification of dihydroorotate dehydrogenase as a relevant drug target for 1-hydroxyquinolones in Toxoplasma gondii (2013), Mol. Biochem. Parasitol., 190, 6-15.
[Zhu 2015] Zhu, J.; Han, L.; Diao, Y.; Ren, X.; Xu, M.; Xu, L.; Li, S.; Li, Q.; Dong, D.; Huang, J.; Liu, X.; Zhao, Z.; Wang, R.; Zhu, L.; Xu, Y.; Qian, X.; Li, H. Design, synthesis, X-ray crystallographic analysis, and biological evaluation of thiazole derivatives as potent and selective inhibitors of human dihydroorotate dehydrogenase (2015), J. Med. Chem., 58, 1123-1139.
[Nonato 2019] Nonato, M.C.; de Padua, R.A.P.; David, J.S.; Reis, R.A.G.; Tomaleri, G.P.; DMuniz Pereira, H.; Calil, F.A. Structural basis for the design of selective inhibitors for Schistosoma mansoni dihydroorotate dehydrogenase (2019), Biochimie, 158, 180-190 .
[Petrovic 2020] Petrovic, M.; Roschger, C.; Chaudary, S.; Zierer, A.; Mladenovic, M.; Jakovljevic, K.; Markovic, V.; Botta, B.; Joksovic, M. Potent human dihydroorotate dehydrogenase inhibitory activity of new quinoline-4-carboxylic acids derived from phenolic aldehydes synthesis, cytotoxicity, lipophilicity and molecular docking studies (2020), Bioorg. Chem., 105, 104373 .
[Calil 2019] Calil, F.A.; David, J.S.; Chiappetta, E.R.C.; Fumagalli, F.; Mello, R.B.; Leite, F.H.A.; Castilho, M.S.; Emery, F.S.; Nonato, M.C. Ligand-based design, synthesis and biochemical evaluation of potent and selective inhibitors of Schistosoma mansoni dihydroorotate dehydrogenase (2019), Eur. J. Med. Chem., 167, 357-366 .
[Garavito 2019] Garavito, M.F.; Narvaez-Ortiz, H.Y.; Pulido, D.C.; Loeffler, M.; Judelson, H.S.; Restrepo, S.; Zimmermann, B.H. Phytophthora infestans dihydroorotate dehydrogenase is a potential target for chemical control - a comparison with the enzyme from Solanum tuberosum (2019), Front. Microbiol., 10, 1479 .
[Hartuti 2021] Hartuti, E.D.; Sakura, T.; Tagod, M.S.O.; Yoshida, E.; Wang, X.; Mochizuki, K.; Acharjee, R.; Matsuo, Y.; Tokumasu, F.; Mori, M.; Waluyo, D.; Shiomi, K.; Nozaki, T.; Hamano, S.; Shiba, T.; Kita, K.; Inaoka, D.K. Identification of 3,4-dihydro-2H,6H-pyrimido[1,2-c][1,3]benzothiazin-6-imine derivatives as novel selective inhibitors of Plasmodium falciparum dihydroorotate dehydrogenase (2021), Int. J. Mol. Sci., 22, 7236 .
[Madak 2018] Madak, J.; Cuthbertson, C.; Miyata, Y.; Tamura, S.; Petrunak, E.; Stuckey, J.; Han, Y.; He, M.; Sun, D.; Showalter, H.; Neamati, N. Design, synthesis, and biological evaluation of 4-quinoline carboxylic acids as inhibitors of dihydroorotate dehydrogenase (2018), J. Med. Chem., 61, 5162-5186 .